Relations of Homo sapiens ULK4P1 in Comparative Toxicogenomics Database, through Pathway Commons

ULK4P1 is affected by aflatoxin B1 [PMID 27153756]; valproic acid [PMID 29154799].